RAB33B (RAB33B, member RAS oncogene family)
Signalling relations curated in SPIKE. Organism: Homo sapiens.

Member of: Rab GTPases (family)
Downstream: RAB33B activates (+) ATG16L1 by physical interaction [Itoh 2008, PMID 18448665]
Interacts with: Isolation Membrane [PMID 18448665]